Reaction catalysed:
- a 3-O-[N-acetyl-alpha-D-galactosaminyl]-L-threonyl-[protein] + UDP-N-acetyl-alpha-D-glucosamine = a 3-O-[N-acetyl-beta-D-glucosaminyl-(1->3)-N-acetyl-alpha-D-galactosaminyl]-L-threonyl-[protein] + UDP + H(+)
- a 3-O-[N-acetyl-alpha-D-galactosaminyl]-L-seryl-[protein] + UDP-N-acetyl-alpha-D-glucosamine = 3-O-[N-acetyl-beta-D-glucosaminyl-(1->3)-N-acetyl-alpha-D-galactosaminyl]-L-seryl-[protein] + UDP + H(+)
Rhea reactions: a 3-O-[N-acetyl-alpha-D-galactosaminyl]-L-threonyl-[protein] + UDP-N-acetyl-alpha-D-glucosamine = a 3-O-[N-acetyl-beta-D-glucosaminyl-(1->3)-N-acetyl-alpha-D-galactosaminyl]-L-threonyl-[protein] + UDP + H(+) (RHEA:46880); a 3-O-[N-acetyl-alpha-D-galactosaminyl]-L-seryl-[protein] + UDP-N-acetyl-alpha-D-glucosamine = 3-O-[N-acetyl-beta-D-glucosaminyl-(1->3)-N-acetyl-alpha-D-galactosaminyl]-L-seryl-[protein] + UDP + H(+) (RHEA:46884)
Pathways recorded on its proteins:
- Protein modification; protein glycosylation (2)

Swiss-Prot proteins (2 in 2 organisms):
- Homo sapiens (Human): B3GNT6 (Q6ZMB0)
- Mus musculus (Mouse): B3gnt6 (Q3USF0)

This is EC 2.4.1.147, acetylgalactosaminyl-O-glycosyl-glycoprotein beta-1,3-N-acetylglucosaminyltransferase.
Other names: Core 3beta-GlcNAc-transferase; O-glycosyl-oligosaccharide-glycoprotein N-acetylglucosaminyltransferase III
Class: Transferases (EC 2.-.-.-) > Glycosyltransferases (EC 2.4.-.-) > Hexosyltransferases (EC 2.4.1.-)
Comments:
- The product of the enzyme is known as core 3, one of the eight core structures of mucin-type O-glycans.
- O-Linked glycans are polysaccharides or oligosaccharides that are linked to a protein via the oxygen atom in the side chain of an L-serine or L-threonine residue.
